ACSL4 activates ferroptosis following phosphorylation by PCK2 (Human).
GO-CAM causal activity model. Organism: Homo sapiens.

Activities in causal order:
1. protein serine/threonine kinase activity, enabled by PCK2 [direct assay: PMID 38720107]
   input: ACSL4 [PMID 38720107]
   occurs in: mitochondrion [PMID 38720107]
   part of: positive regulation of ferroptosis [PMID 38720107]
   directly positively regulates (+) step 3 (ACSL4 long-chain fatty acid-CoA ligase activity) [direct assay: PMID 38720107]; step 2 (ACSL4 arachidonate-CoA ligase activity) [direct assay: PMID 38720107]
2. arachidonate-CoA ligase activity, enabled by ACSL4 [direct assay: PMID 31061331]
   arachidonate => arachidonoyl-CoA(4-) [PMID 31061331]
   occurs in: mitochondrial outer membrane [PMID 38720107]
   part of: positive regulation of ferroptosis [PMID 35027735, PMID 38720107]
3. long-chain fatty acid-CoA ligase activity, enabled by ACSL4 [direct assay: PMID 31061331]
   all-cis-docosa-7,10,13,16-tetraenoate => (7Z,10Z,13Z,16Z)-docosatetraenoyl-CoA(4-) [PMID 31061331]
   occurs in: mitochondrial outer membrane [PMID 38720107]
   part of: positive regulation of ferroptosis [PMID 35027735, PMID 38720107]

Gene products: ACSL4, PCK2